Secondary metabolite biosynthesis in Penicillium sp

Class: Secondary metabolite biosynthesis

Member: Reducing polyketide synthase grgA, gene grgA, UniProt A0A6F8RNP4, EC 2.3.1.-
  Cofactors: pantetheine 4'-phosphate
  Function: Reducing polyketide synthase; part of the gene cluster that mediates the biosynthesis of gregatin A, a fungal polyketide featuring an alkylated furanone core (PubMed:32275405). The PKS grgA synthesizes C11 and C4 polyketide chains in the presence and absence of the trans-enoyl reductase grgB, respectively (PubMed:32275405). The polyketide transferase grgF is then responsible for the fusion of the two carbon chains to produce the furanone skeleton of gregatin A (PubMed:32275405). Next, the cytochrome P450 monooxygenase grgG accepts performs the oxidative cyclization to furnish the gregatin scaffold and leads to the formation of desmethylgregatin A (PubMed:32275405). Finally, the O-methyltransferase grgD methylates the carboxyl group of desmethylgregatin A to provide gregatin A (PubMed:32275405).
  Evidence for the pathway: experimental (PMID:32275405)
Member: Trans-enoyl reductase grgB, gene grgB, UniProt A0A6F8RQ72, EC 1.-.-.-
  Function: Trans-enoyl reductase; part of the gene cluster that mediates the biosynthesis of gregatin A, a fungal polyketide featuring an alkylated furanone core (PubMed:32275405). The PKS grgA synthesizes C11 and C4 polyketide chains in the presence and absence of the trans-enoyl reductase grgB, respectively (PubMed:32275405). The polyketide transferase grgF is then responsible for the fusion of the two carbon chains to produce the furanone skeleton of gregatin A (PubMed:32275405). Next, the cytochrome P450 monooxygenase grgG accepts performs the oxidative cyclization to furnish the gregatin scaffold and leads to the formation of desmethylgregatin A (PubMed:32275405). Finally, the O-methyltransferase grgD methylates the carboxyl group of desmethylgregatin A to provide gregatin A (PubMed:32275405).
  Evidence for the pathway: experimental (PMID:32275405)
Member: Methyltransferase grgD, gene grgD, UniProt A0A6F8RNE2, EC 2.1.1.-
  Function: Methyltransferase; part of the gene cluster that mediates the biosynthesis of gregatin A, a fungal polyketide featuring an alkylated furanone core (PubMed:32275405). The PKS grgA synthesizes C11 and C4 polyketide chains in the presence and absence of the trans-enoyl reductase grgB, respectively (PubMed:32275405). The polyketide transferase grgF is then responsible for the fusion of the two carbon chains to produce the furanone skeleton of gregatin A (PubMed:32275405). Next, the cytochrome P450 monooxygenase grgG accepts performs the oxidative cyclization to furnish the gregatin scaffold and leads to the formation of desmethylgregatin A (PubMed:32275405). Finally, the O-methyltransferase grgD methylates the carboxyl group of desmethylgregatin A to provide gregatin A (PubMed:32275405).
  Evidence for the pathway: experimental (PMID:32275405)
Member: Polyketide transferase grgF, gene grgF, UniProt A0A6F8RQ06, EC 2.3.-.-
  Function: Polyketide transferase; part of the gene cluster that mediates the biosynthesis of gregatin A, a fungal polyketide featuring an alkylated furanone core (PubMed:32275405). The PKS grgA synthesizes C11 and C4 polyketide chains in the presence and absence of the trans-enoyl reductase grgB, respectively (PubMed:32275405). The polyketide transferase grgF is then responsible for the fusion of the two carbon chains to produce the furanone skeleton of gregatin A (PubMed:32275405). GrgF first undergoes a conformational change to an open form, and the active site Cys-115 is acylated by the C11 chain. After the elimination of the phosphopantetheinyl chain, the second polyketide chain of four carbons long is delivered adjacent to the enzyme-bound C11 chain. The catalytic histidine, His-269, deprotonates a proton from C-2 of the long chain, and the resultant carbanion attacks the C-1 carbonyl of the crotonyl group to perform Claisen condensation, by which the phosphopantetheinyl chain is released. Eventually, hydrolysis of the thioester linkage probably by a His-269-activated water molecule completes the reaction to afford the grgF final product (PubMed:32275405). Next, the cytochrome P450 monooxygenase grgG accepts the unstable grgF final product as substrate and performs the oxidative cyclization to furnish the gregatin scaffold and leads to the formation of desmethylgregatin A (PubMed:32275405). Finally, the O-methyltransferase grgD methylates the carboxyl group of desmethylgregatin A to provide gregatin A (PubMed:32275405).
  Evidence for the pathway: experimental (PMID:32275405)
Member: Cytochrome P450 monooxygenase grgG, gene grgG, UniProt A0A6F8RP03, EC 1.-.-.-
  Cofactors: heme
  Location: Membrane; Single-pass membrane protein
  Function: Cytochrome P450 monooxygenase; part of the gene cluster that mediates the biosynthesis of gregatin A, a fungal polyketide featuring an alkylated furanone core (PubMed:32275405). The PKS grgA synthesizes C11 and C4 polyketide chains in the presence and absence of the trans-enoyl reductase grgB, respectively (PubMed:32275405). The polyketide transferase grgF is then responsible for the fusion of the two carbon chains to produce the furanone skeleton of gregatin A (PubMed:32275405). Next, the cytochrome P450 monooxygenase grgG performs the oxidative cyclization to furnish the gregatin scaffold and leads to the formation of desmethylgregatin A. In this transformation, grgG initially abstracts a hydrogen atom from C-8 to generate a substrate radical, from which one electron is transferred to the iron-heme center to yield a carbocationic species. Heterocyclization along with double-bond isomerizations provides desmethylgregatin A with the furanone ring. Alternatively, grgG might provide hydroxylation at the C-8 radical, which is followed by dehydration to give the cyclized desmethylgregatin A (PubMed:32275405). Finally, the O-methyltransferase grgD methylates the carboxyl group of desmethylgregatin A to provide gregatin A (PubMed:32275405).
  Evidence for the pathway: experimental (PMID:32275405)
